Calponin
Organism: Homo sapiens
Source: UniProt family, family

Members (6):
- CNN1, CNN2, CNN3, TAGLN, TAGLN2, TAGLN3